A pathway in Homo sapiens.

Steps of the pathway (the order is not curated; it follows the arrows of the diagram):
1. [Peroxisomal beta-oxidation of hexacosanoyl-CoA] [peroxisome] => tetracosanoyl-CoA [peroxisome]
2. tetracosanoyl-CoA [peroxisome] + O₂ [peroxisome] -> (2E)-tetracosenoyl-CoA [peroxisome] + H₂O₂ [peroxisome] (catalysed by Acyl-CoA Oxidase 1 (ACOX1) [peroxisome])
3. (2E)-tetracosenoyl-CoA [peroxisome] + H₂O [peroxisome] -> 3-hydroxytetracosanoyl-CoA [peroxisome] (catalysed by D-bifunctional protein (HSD17B4) [peroxisome])
4. 3-hydroxytetracosanoyl-CoA [peroxisome] + NAD+ [peroxisome] -> 3-ketotetracosanoyl-CoA [peroxisome] + NADH [peroxisome] (catalysed by D-bifunctional protein (HSD17B4) [peroxisome])
5. 3-ketotetracosanoyl-CoA [peroxisome] + CoA-SH [peroxisome] -> docosanoyl-CoA [peroxisome] + acetyl-CoA [peroxisome] (catalysed by Peroxisomal 3-oxoacyl-CoA thiolase (ACAA1) [peroxisome], Sterol carrier protein X (SCP2) [peroxisome])
6. docosanoyl-CoA [peroxisome] => [Peroxisomal beta-oxidation of docosanoyl-CoA] [peroxisome]

Gene products (4): HSD17B4, ACAA1, SCP2, ACOX1

Small molecules: NAD+, O₂, tetracosanoyl-CoA, docosanoyl-CoA, acetyl-CoA, H₂O, CoA-SH, 3-hydroxytetracosanoyl-CoA, (2E)-tetracosenoyl-CoA, H₂O₂, 3-ketotetracosanoyl-CoA, NADH

Pathway name: Peroxisomal beta-oxidation of tetracosanoyl-CoA
Organism: Homo sapiens. WikiPathways WP1941.
Classified as: fatty acid beta degradation pathway

Linked pathways: Peroxisomal beta-oxidation of hexacosanoyl-CoA; Peroxisomal beta-oxidation of docosanoyl-CoA
Diagram labels: Peroxisome